Cyclic AMP-responsive element-binding protein 3-like protein 3 (gene CREB3L3, UniProt Q68CJ9, HMDBP08121, locus 19p13.3); also called Processed cyclic AMP-responsive element-binding protein 3-like protein 3, Transcription factor CREB-H, cAMP-responsive element-binding protein 3-like protein 3

Organism: Homo sapiens
Location: Processed cyclic AMP-responsive element- binding protein 3-like protein 3:Nucleus
General function: Involved in sequence-specific DNA binding transcription factor activity
Specific function: Transcription factor that may act during endoplasmic reticulum stress by activating unfolded protein response target genes. Activated in response to cAMP stimulation. In vitro, binds to the cAMP response element (CRE) and box-B element. Activates transcription through box-B element. Activates transcription through CRE. Seems to function synergistically with ATF6. In acute inflammatory response, may activate expression of acute phase response (APR) genes. May be involved in growth suppression
Domains: bZIP_1 (PF00170)

Associated metabolites
Cyclic AMP

Gene Ontology
Function: protein binding; binding; protein dimerization activity; sequence-specific dna binding transcription factor activity; sequence-specific dna binding; dna binding; nucleic acid binding
Process: regulation of transcription, dna-dependent; regulation of transcription; regulation of gene expression; regulation of macromolecule metabolic process; regulation of metabolic process; regulation of biological process; biological regulation

References
PMID 14702039, PMID 15489334, PMID 17924679, PMID 15221005, PMID 11353085, PMID 15800215, PMID 16469704